# rspA-rspB

Organism: Escherichia coli K-12 MG1655
Source: RegulonDB 14.5
Location: 1652896-1655141, reverse strand
Promoter sequences: the transcription start is the capital letter

Genes in order:
1. rspA (b1581): mandelate racemase/muconate lactonizing enzyme family protein RspA
2. rspB (b1580): putative zinc-binding dehydrogenase RspB

Transcription units:
- rspA, rspB, from promoter rspAp, start -30 from rspA, sequence ctccggcttttttcgatctttatacttgtatggtagtagctcagttgcgtagatttcatgCatcacgacaagcgatgcaag; activated by CRP-cyclic-AMP; repressed by YdfH. Confirmed evidence, PMID 34220787, 7545940.
